ZC3HAV1
Organism: Homo sapiens

Complexes listed under this subunit:
- ZC3HAV1 x4 [PDB; PDB:4x52]
- KHNYN, ZC3HAV1 [PDB; PDB:9bgl]